Transcription factor: PML (PML nuclear body scaffold)
Species: Homo sapiens
Database: OmniPath curated transcription factor targets

Targets, with the resources that list them (23):
- UBA7 (ubiquitin like modifier activating enzyme 7): CollecTRI, TRRUST; PMID 11891284
- NR4A1 (nuclear receptor subfamily 4 group A member 1): CollecTRI, TRRUST; PMID 12032831
- EP300 (EP300 lysine acetyltransferase): CollecTRI, TRRUST; PMID 18809579
- BAX (BCL2 associated X, apoptosis regulator): CollecTRI, TRRUST; PMID 16007146
- ACACA (acetyl-CoA carboxylase alpha): KEGG
- IFNB1 (interferon beta 1): CollecTRI, TRRUST; PMID 11042692
- CASP3 (caspase 3): CollecTRI, TRRUST; PMID 16253165
- PML (PML nuclear body scaffold): CollecTRI, TRRUST; PMID 15529177
- EAF2 (ELL associated factor 2): CollecTRI, TRRUST; PMID 18089734
- TP53 (tumor protein p53): CollecTRI, TRRUST; PMID 12837275
- HCK (HCK proto-oncogene, Src family tyrosine kinase): CollecTRI, TRRUST; PMID 21993313
- GRIP1 (glutamate receptor interacting protein 1): CollecTRI, TRRUST; PMID 23542129
- CCNT1 (cyclin T1): CollecTRI, TRRUST; PMID 12727882
- HIPK2 (homeodomain interacting protein kinase 2): CollecTRI, TRRUST; PMID 18809579
- CRIP1 (cysteine rich protein 1): KEGG
- CEBPE (CCAAT enhancer binding protein epsilon): KEGG
- FLT3 (fms related receptor tyrosine kinase 3): CollecTRI, TRRUST; PMID 17124055
- CDKN1A (cyclin dependent kinase inhibitor 1A): CollecTRI, TRRUST; PMID 10356361, 16007146
- CCND1 (cyclin D1): CollecTRI, TRRUST; PMID 15529177
- TNFAIP3 (TNF alpha induced protein 3): CollecTRI, TRRUST; PMID 12080044
- EGFR (epidermal growth factor receptor): CollecTRI, TRRUST; PMID 12673202, 9819401
- TNFSF10 (TNF superfamily member 10): CollecTRI, TRRUST; PMID 15459016
- BCL2A1 (BCL2 related protein A1): KEGG
